A drug

[Properties]
* Formula: C24H25ClN4O5. xH2O

[Efficacy]
* Antineoplastic, Receptor tyrosine kinase inhibitor

[Diseases]
* Non-squamous non-small cell lung cancer (HER2 activating mutation)

[Targets]
* ERBB2* (HER2, CD340) [HSA_VAR:2064v1 2064v2]
* EGFR

[Pathways of the targets]
* MAPK signaling pathway (hsa04010)
* ErbB signaling pathway (hsa04012)
* Pathways in cancer (hsa05200)

[Networks]
* ERK signaling (cancer) (nt06210)
* Non-small cell lung cancer (nt06266)

[Metabolism]
* Enzyme: CYP3A; CYP1A1

[Class]
* Antineoplastic
* DG01918  Tyrosine kinase inhibitor
* DG01917  Receptor tyrosine kinase inhibitor
* Metabolizing enzyme substrate
* DG01891  CYP1A1 substrate
* DG01633  CYP3A/CYP3A4 substrate

Name of this drug: Sevabertinib hydrate (JAN)
KEGG drug D13116
Also called: Hyrnuo (TN)

[Classification]
* Anatomical Therapeutic Chemical (ATC) classification > L ANTINEOPLASTIC AND IMMUNOMODULATING AGENTS > L01 ANTINEOPLASTIC AGENTS > L01E PROTEIN KINASE INHIBITORS > L01EH Human epidermal growth factor receptor 2 (HER2) tyrosine kinase inhibitors > L01EH06 Sevabertinib
* Drug groups > Antineoplastic > DG01918  Tyrosine kinase inhibitor > DG01917  Receptor tyrosine kinase inhibitor > DG03348  Sevabertinib
* Drug groups > Metabolizing enzyme substrate > DG01891  CYP1A1 substrate > DG03348  Sevabertinib
* Drug groups > Metabolizing enzyme substrate > DG01633  CYP3A/CYP3A4 substrate > DG03348  Sevabertinib
* Target-based classification of drugs > Protein kinases > Receptor tyrosine kinases (RTK) > EGFR family > EGFR
* Target-based classification of drugs > Protein kinases > Receptor tyrosine kinases (RTK) > EGFR family > ERBB2* (HER2, CD340) [HSA_VAR:2064v1 2064v2]
* New drug approvals in the USA [br08319.html] > New molecular entities and new therapeutic biological products
* New drug approvals in the USA, Europe and Japan [br08328.html] > Approval dates by FDA, EMA and PMDA
* Drug metabolizing enzymes and transporters [br08309.html] > Drug metabolizing enzymes
* Pharmacogenomic biomarkers [br08341.html] > Somatic variations in targeted cancer therapies

[Comment]
* ATC code: L01EH06
* Chemical structure group: DG03348
* Product (DG03348): D13116<US>

[Cross-references]
* PubChem: 513131720
